Organism: Sinorhizobium medicae (strain WSM419) (Ensifer medicae)

Sub-pathway: nicotinate D-ribonucleotide from nicotinate
Step 1 of 1: Nicotinate phosphoribosyltransferase, gene pncB (Smed_0200), UniProt A6U5X9, EC 6.3.4.21
  5-phospho-alpha-D-ribose 1-diphosphate + nicotinate + ATP + H2O = nicotinate beta-D-ribonucleotide + ADP + phosphate + diphosphate [RHEA:36163]
  Function: Catalyzes the synthesis of beta-nicotinate D-ribonucleotide from nicotinate and 5-phospho-D-ribose 1-phosphate at the expense of ATP.
  Evidence for the pathway: by sequence model

Sub-pathway: quinolinate from iminoaspartate
Step 1 of 1: Quinolinate synthase, gene nadA (Smed_0699), UniProt A6U7C5, EC 2.5.1.72
  iminosuccinate + dihydroxyacetone phosphate => quinolinate + phosphate + 2 H2O + H(+) [RHEA:25888]
  Cofactors: [4Fe-4S] cluster
  Location: Cytoplasm
  Function: Catalyzes the condensation of iminoaspartate with dihydroxyacetone phosphate to form quinolinate.
  Evidence for the pathway: by sequence model

Pathway: NAD(+) biosynthesis (cofactor biosynthesis) in Sinorhizobium medicae (strain WSM419) (Ensifer medicae).
